An enzyme

This enzyme is Deleted entry.
EC 2.8.3.4
Class: Transferases > Transferring sulfur-containing groups > CoA-transferases

Comment:
  Deleted entry: butyrate CoA-transferase

History:
  EC 2.8.3.4 created 1961, deleted 1964
